Organism: Cereibacter sphaeroides (strain ATCC 17025 / ATH 2.4.3) (Rhodobacter sphaeroides)

Member: Pyrroloquinoline-quinone synthase, gene pqqC (Rsph17025_0388), UniProt A4WPI0, EC 1.3.3.11
  6-(2-amino-2-carboxyethyl)-7,8-dioxo-1,2,3,4,7,8-hexahydroquinoline-2,4-dicarboxylate + 3 O2 = pyrroloquinoline quinone + 2 H2O2 + 2 H2O + H(+) [RHEA:10692]
  Evidence for the pathway: by sequence model

Pathway: pyrroloquinoline quinone biosynthesis (cofactor biosynthesis) in Cereibacter sphaeroides (strain ATCC 17025 / ATH 2.4.3) (Rhodobacter sphaeroides).
